Curated chemical-gene interactions, Comparative Toxicogenomics Database
Organism: Mus musculus

Interactions in context:
- the compound binds to and results in increased activity of NR1I2 protein (PMID 33049310)
- the compound binds to and results in increased activity of PPARG protein (PMID 33049310)
- Acetylcysteine inhibits the reaction [the compound inhibits the reaction [Lipopolysaccharides results in increased secretion of TNF protein]] (PMID 33226166)
- the compound inhibits the reaction [Lipopolysaccharides results in increased secretion of TNF protein] (PMID 33226166)

Effects on cell and tissue processes:
- the compound results in decreased acid phosphatase activity, in Peritoneum, Macrophages (PMID 33226166)
- Acetylcysteine inhibits the reaction [the compound inhibits the reaction [Lipopolysaccharides results in increased cell population proliferation]], in Spleen, Cells (PMID 33226166)
- the compound inhibits the reaction [Lipopolysaccharides results in increased cell population proliferation], in Spleen, Cells (PMID 33226166)
- the compound results in increased negative regulation of prostaglandin biosynthetic process, in Sertoli Cells, Cell Line (PMID 26359731)
- Acetylcysteine inhibits the reaction [the compound inhibits the reaction [[Lipopolysaccharides affects nitric oxide transport] which results in increased secretion of Nitric Oxide]], in Peritoneum, Macrophages (PMID 33226166)
- the compound inhibits the reaction [[Lipopolysaccharides affects nitric oxide transport] which results in increased secretion of Nitric Oxide], in Peritoneum, Macrophages (PMID 33226166)

Compound: iprodione (MeSH C033148)
